Organism: Pelodictyon phaeoclathratiforme (strain DSM 5477 / BU-1)

Sub-pathway: deamido-NAD(+) from nicotinate D-ribonucleotide
Step 1 of 1: Probable nicotinate-nucleotide adenylyltransferase, gene nadD (Ppha_2880), UniProt B4SH35, EC 2.7.7.18
  nicotinate beta-D-ribonucleotide + ATP + H(+) = deamido-NAD(+) + diphosphate [RHEA:22860]
  Evidence for the pathway: by sequence model

Sub-pathway: NAD(+) from deamido-NAD(+) (ammonia route)
Step 1 of 1: NH(3)-dependent NAD(+) synthetase, gene nadE (Ppha_0857), UniProt B4SEZ8, EC 6.3.1.5
  deamido-NAD(+) + NH4(+) + ATP = AMP + diphosphate + NAD(+) + H(+) [RHEA:21188]
  Function: Catalyzes the ATP-dependent amidation of deamido-NAD to form NAD. Uses ammonia as a nitrogen source.
  Evidence for the pathway: by sequence model

Pathway: NAD(+) biosynthesis (cofactor biosynthesis) in Pelodictyon phaeoclathratiforme (strain DSM 5477 / BU-1).
